Text mining of the figure suggests these Homo sapiens genes: RIT1, RRAS, HRAS, CS, CBL, KRAS, GRB2, LZTR1, RAF1, BRAF, MRAS, SHOC2, SPRED1

Caption: Spectrum of RAS-MAPK pathway disease genes and associated RASopathies. Proteins having roles in the RAS-MAPK are shown, and the ones for which pathogenic variation in the encoding genes results in one or more RASopathies are indicated. The proteins depicted within the boxes largely reside at the cell membrane (indicated with the schematic of lipid bilayers, except LZTR1, which is associated with the Golgi apparatus). The proteins shown outside of the boxes principally reside in the cytosol. Abbreviations: CFCS, cardiofaciocutaneous syndrome; CS, Costello syndrome; NF1, neurofibromatosis type 1; NFNS, neurofibromatosis-Noonan syndrome; NS, Noonan syndrome; NSLAH, Noonan syndrome with loose anlagen hair; NSML, Noonan syndrome with multiple lentigines; NS-like JMML, Noonan syndrome-like disorder with juvenile myelomonocytic leukemia; RTK, Receptor tyrosine kinases. Copyright, Ni-ka Ford, Icahn School of Medicine at Mount Sinai
Paper: Congenital heart defects in Noonan syndrome: Diagnosis, management, and treatment. Léa Linglart, et al. Am J Med Genet C Semin Med Genet. ;184(1):73-80. PMC7682536, F1
Pathway figure: Spectrum of RAS-MAPK pathway disease genes and associated RASopathies
